Pathway figure: Disposition of citrate and polyamines in relation to the glutamine–methionine bicycle in normal prostate
Paper: Metabolic Heterogeneity, Plasticity, and Adaptation to “Glutamine Addiction” in Cancer Cells: The Role of Glutaminase and the GTωA [Glutamine Transaminase—ω-Amidase (Glutaminase II)] Pathway. Arthur J. L. Cooper, et al. Biology (Basel). 2023 Aug;12(8). PMC10452834, F5

Caption: (a) Disposition of citrate and polyamines in relation to the glutamine–methionine bicycle in normal prostate. The importance of the GTωA pathway (i.e., l-glutamine transaminases linked to ω-amidase) in closing the methionine salvage pathway is shown in cycle 1. This salvage pathway is especially important in the prostate due to the excretion of high levels of polyamines in the seminal fluid. Cycle 2 shows the importance of the GTωA pathway for the production of anaplerotic α-ketoglutarate, which feeds into the TCA cycle. Under normal conditions, a large amount of the TCA cycle carbon in the prostate is not completely oxidized to CO2 but rather is involved in the production of the extraordinarily high concentrations of citrate that are excreted into the seminal fluid. Reproduced from [3] with permission. (b). Disposition of citrate and polyamines in relation to the glutamine–methionine bicycle in cancerous prostate. In cancerous prostate, a smaller (but still substantial) amount of citrate is present in the seminal fluid compared to normal prostate. In the cancerous tissue, a relatively large amount of citrate carbon is channeled toward lipid (and cholesterol/steroid hormone) biosynthesis for the cancer cells’ “selfish” biosynthetic needs. In particular, androgen-independent prostate cancer cells can synthesize testosterone directly from cholesterol by upregulation of a biosynthetic pathway ordinarily present in testes and adrenal glands. In addition, inactive adrenal-derived androgens, such as dehydroepiandrosterone and 4-androstene-3,17-dione, can be converted to active androgens (testosterone and dihydrotestosterone) by aldo-keto reductase family 1, member C3 (AKR1C3), typically localized to stromal and prostatic endothelial cells [191,192]. Reproduced from [3] with permission
